Pathway figure: EGFR function in hepatocytes and Kupffer cells during hepatocellular carcinoma (HCC) formation
Paper: EGFR Signaling in Liver Diseases. Karin Komposch, et al. Int J Mol Sci. 2016 Jan;17(1):30. PMC4730276, F2
Candidate Homo sapiens genes, from OCR of the figure and alias matching: EGFR, MYD88, ADAM17, IL6, IL6R, NDUFA13

Caption: EGFR function in hepatocytes and Kupffer cells during hepatocellular carcinoma (HCC) formation. EGFR signaling is hepatoprotective during diethylnitrosamine (DEN)-induced liver damage. In the absence of EGFR, hepatocytes undergo more necrosis and apoptosis leading to increased IL-1β production, which stimulates Kupffer cells to release IL-6, which is required for compensatory proliferation and repair of damaged hepatocytes. IL-1β-induced IL-6 production in Kupffer cells is dependent on EGFR expression and occurs in a bimodal way involving the activation of the IL-1R/MyD88 pathway to first induce EGFR ligands and ADAM17 expression with subsequent EGFR transactivation required for IL-6 production via c-Jun N-terminal kinase JNK, p38 and inhibitor of κB (IκB) kinase IKK. Red circles: IL-1β, Grey circles: EGFR-ligand, Blue circles: IL-6. Arrows indicate receptor activation.
